Folate biosynthesis in Staphylococcus aureus
Subsystem of Staphylococcus aureus N315 (BioModels MODEL2007150001), a genome-scale metabolic model of Staphylococcus aureus. It holds 19 reactions and 10 genes.
The model assigns no subsystems; reactions are grouped by the KEGG pathway of their KEGG reaction, so a group may be only a fragment of its pathway.

1. NADH:6,7-dihydropteridine oxidoreductase (R01793), EC 1.5.1.34
   Dihydrobiopterin + NADH + H+ <-> Tetrahydrobiopterin + NAD+  (cytosol)

2. NADPH:6,7-dihydropteridine oxidoreductase (R01794), EC 1.5.1.34
   Dihydrobiopterin + NADPH + H+ <-> Tetrahydrobiopterin + NADP+  (cytosol)

3. 5,6,7,8-Tetrahydrofolate:NAD+ oxidoreductase (R00936), EC 1.5.1.3
   Tetrahydrofolate + NAD+ <-> Dihydrofolate + NADH + H+  (cytosol)
   Genes: SA1259

4. 5,6,7,8-Tetrahydrofolate:NADP+ oxidoreductase (R00939), EC 1.5.1.3
   Tetrahydrofolate + NADP+ <-> Dihydrofolate + NADPH + H+  (cytosol)
   Genes: SA1259

5. Dihydrofolate:NAD+ oxidoreductase (R02235), EC 1.5.1.3
   Dihydrofolate + NAD+ <-> Folate + NADH + H+  (cytosol)
   Genes: SA1259

6. 5,6,7,8-Tetrahydrofolate:NAD+ oxidoreductase (R00937), EC 1.5.1.3
   Tetrahydrofolate + NAD+ <-> Folate + NADH  (cytosol)
   Genes: SA1259

7. dihydrofolate reductase (R00940), EC 1.5.1.3
   Tetrahydrofolate + NADP+ <-> Folate + NADPH  (cytosol)
   Genes: SA1259

8. Dihydrofolate:NADP+ oxidoreductase (R02236), EC 1.5.1.3
   Dihydrofolate + NADP+ <-> Folate + NADPH + H+  (cytosol)
   Genes: SA1259

9. 7,8-dihydropteroate:L-glutamate ligase (ADP-forming) (R02237), EC 6.3.2.12, 6.3.2.17
   ATP + Dihydropteroate + L-Glutamate <-> ADP + Orthophosphate + Dihydrofolate  (cytosol)
   Genes: SA1487 or SA1487

10. 2-Amino-4-hydroxy-6-(erythro-1,2,3-trihydroxypropyl) (R04620), EC 3.1.3.1
   7,8-Dihydroneopterin 3'-triphosphate + 3 H2O <-> 7,8-Dihydroneopterin + 3 Orthophosphate  (cytosol)
   Genes: SA2420

11. 2-Amino-4-hydroxy-6-(D-erythro-1,2,3-trihydroxypropyl)-7,8- (R03504), EC 4.1.2.25
   7,8-Dihydroneopterin <-> Glycolaldehyde + 6-(Hydroxymethyl)-7,8-dihydropterin  (cytosol)
   Genes: SA0473

12. 2-Amino-4-hydroxy-6-hydroxymethyl-7,8-dihydropteridine:4- (R03066), EC 2.5.1.15
   6-(Hydroxymethyl)-7,8-dihydropterin + 4-Aminobenzoate <-> Dihydropteroate + H2O  (cytosol)
   Genes: SA0472

13. 2-Amino-4-hydroxy-6-hydroxymethyl-7,8-dihydropteridine- (R03067), EC 2.5.1.15
   6-Hydroxymethyl-7,8-dihydropterin diphosphate + 4-Aminobenzoate <-> Diphosphate + Dihydropteroate  (cytosol)
   Genes: SA0472

14. ATP:2-amino-4-hydroxy-6-hydroxymethyl-7,8-dihydropteridine (R03503), EC 2.7.6.3
   ATP + 6-(Hydroxymethyl)-7,8-dihydropterin <-> AMP + 6-Hydroxymethyl-7,8-dihydropterin diphosphate  (cytosol)
   Genes: SA0474

15. 2-Amino-4-hydroxy-6-(erythro-1,2,3-trihydroxypropyl) (R04286), EC 4.2.3.12
   7,8-Dihydroneopterin 3'-triphosphate <-> 6-Pyruvoyltetrahydropterin + Triphosphate  (cytosol)
   Genes: SA0666

16. chorismate:L-glutamine aminotransferase (R01716), EC 2.6.1.85
   Chorismate + L-Glutamine <-> 4-Amino-4-deoxychorismate + L-Glutamate  (cytosol)
   Genes: SA0668 or SA0669

17. Tetrahydrofolate:L-glutamate gamma-ligase (ADP-forming) (R00942), EC 6.3.2.17
   ATP + Tetrahydrofolate + L-Glutamate <-> ADP + Orthophosphate + THF-L-glutamate  (cytosol)
   Genes: SA1487

18. Tetrahydrofolyl-[Glu](n):L-glutamate gamma-ligase (ADP-forming) (R04241), EC 6.3.2.17
   ATP + L-Glutamate <-> ADP + Orthophosphate  (cytosol)
   Genes: SA1487

19. 4-amino-4-deoxychorismate pyruvate-lyase (R05553), EC 4.1.3.38
   4-Amino-4-deoxychorismate <-> 4-Aminobenzoate + Pyruvate  (cytosol)
   Genes: SA0670

Genes: SA1259, SA0472, SA0474, SA2420, SA0473, SA0670, SA0666, SA1487, SA0668, SA0669